Kinase or kinase group: CkII group drome
Species: Drosophila melanogaster
Database: Phospho.ELM

Substrates and sites (6):
- cact (cactus): S468 VTPPDSDYDSSDIEDLDDTKM; PMID 9000511
- E(spl)m8-HLH (Enhancer of split m8, helix-loop-helix): S159 PLSPASSGYHSDCDSPAPSPQ; PMID 15003630
- Fmr1 (Fragile X messenger ribonucleoprotein 1): S409 VTRRSERGYSSDIESVRSMRG; PMID 12446764
- HmgZ (HMG protein Z): S101 KPAKKAKKKESSEEEEEDESE; S102 PAKKAKKKESSEEEEEDESE; S110 ESSEEEEEDESE; PMID 10400623
- Nap1 (Nucleosome assembly protein 1): S118 EEKPQWKEPESSTDNEADAEH; T120 KPQWKEPESSTDNEADAEHFR; PMID 10547286
- Trl (Trithorax-like): S388 TTSGKKSSSGSSGSGSGALSS; PMID 16023138

Sites on further substrates, whose names and species are missing from this copy:
- S394 PQPIPPPSAVSRDSGMESSDD; S397 IPPPSAVSRDSGMESSDDTRS; S401 SAVSRDSGMESSDDTRSETGS; S402 AVSRDSGMESSDDTRSETGST; PMID 7744743
